Relations of Homo sapiens PHOSPHO1 in Recon X, through Pathway Commons
These relations were computed from reaction records, so a cited paper may support only one of the underlying steps.

PHOSPHO1 catalyses a step that follows the step catalysed by CYP27A1 [PMID 2403362, 15175005]; GLB1 [PMID 2061324, 5432798, 11018465, 15175005].
PHOSPHO1 catalyses a step that precedes the step catalysed by CHAT [PMID 1339386, 10861222, 15175005]; PTDSS1 [PMID 15175005]; PTDSS2 [PMID 15175005, 19014349]; SLC22A2 [PMID 12883891, 15175005]; SLC22A5 [PMID 12883891, 15175005]; SLC5A7 [PMID 11027560, 11068039, 12675135, 15175005].
PHOSPHO1 controls consumption of O-phosphonatoethanaminium(1-) [PMID 15175005]; choline phosphate(1-) [PMID 15175005].
PHOSPHO1 controls production of choline [PMID 15175005]; ethanolaminium(1+) [PMID 15175005].